Acetates
Rattus norvegicus, Comparative Toxicogenomics Database, MeSH D000085

Interactions in context:
- Acetates inhibits the reaction [[Streptozocin co-treated with Fructose] results in decreased expression of FSHB protein] (PMID 34656705)
- Acetates inhibits the reaction [[Streptozocin co-treated with Fructose] results in increased expression of HDAC5 protein] (PMID 34656705)
- Acetates inhibits the reaction [[Streptozocin co-treated with Fructose] results in increased expression of INS1 protein] (PMID 34656705)
- Acetates inhibits the reaction [[Streptozocin co-treated with Fructose] results in decreased expression of LHB protein] (PMID 34656705)
- Acetates inhibits the reaction [[Streptozocin co-treated with Fructose] results in increased expression of TNF protein] (PMID 34656705)

Effects on cell and tissue processes:
- [Amiodarone affects acetate metabolic process] which results in decreased abundance of Acetates, in Liver (PMID 32084307)
- [Clay affects acetate metabolic process] which results in decreased abundance of Acetates, in Kidney (PMID 34517062)
- [Clay affects acetate metabolic process] which results in increased abundance of Acetates, in Liver (PMID 34517062)
- [ershiwuwei shanhu affects acetate metabolic process] which results in decreased abundance of Acetates, in Liver (PMID 34517062)
- [ershiwuwei shanhu affects acetate metabolic process] which results in decreased abundance of Acetates, in Kidney (PMID 34517062)
- Acetates inhibits the reaction [[[Streptozocin co-treated with Fructose] affects cholesterol metabolic process] which results in increased abundance of Cholesterol], in Plasma (PMID 34656705)
- Acetates inhibits the reaction [[[Streptozocin co-treated with Fructose] affects cholesterol metabolic process] which results in increased abundance of Cholesterol], in Hypothalamus (PMID 34656705)
- Acetates inhibits the reaction [[[Streptozocin co-treated with Fructose] affects cholesterol metabolic process] which results in increased abundance of Cholesterol], in Ovary (PMID 34656705)
- Acetates inhibits the reaction [[[Streptozocin co-treated with Fructose] affects estrogen metabolic process] which results in decreased abundance of Estradiol], in Plasma (PMID 34656705)
- Acetates inhibits the reaction [[[Streptozocin co-treated with Fructose] affects glutathione metabolic process] which results in decreased abundance of Glutathione], in Plasma (PMID 34656705)
- Acetates inhibits the reaction [[[Streptozocin co-treated with Fructose] affects glutathione metabolic process] which results in decreased abundance of Glutathione], in Hypothalamus (PMID 34656705)
- Acetates inhibits the reaction [[[Streptozocin co-treated with Fructose] affects glutathione metabolic process] which results in decreased abundance of Glutathione], in Pituitary Gland (PMID 34656705)
- Acetates inhibits the reaction [[[Streptozocin co-treated with Fructose] affects glutathione metabolic process] which results in decreased abundance of Glutathione], in Ovary (PMID 34656705)
- Acetates inhibits the reaction [[Streptozocin co-treated with Fructose] results in increased lactate dehydrogenase activity], in Plasma (PMID 34656705)
- Acetates inhibits the reaction [[[Streptozocin co-treated with Fructose] affects lactate metabolic process] which results in increased abundance of Lactic Acid], in Plasma (PMID 34656705)
- Acetates inhibits the reaction [[[Streptozocin co-treated with Fructose] affects lipid catabolic process] which results in increased abundance of Malondialdehyde], in Plasma (PMID 34656705)
- Acetates inhibits the reaction [[[Streptozocin co-treated with Fructose] affects lipid catabolic process] which results in increased abundance of Malondialdehyde], in Hypothalamus (PMID 34656705)
- Acetates inhibits the reaction [[[Streptozocin co-treated with Fructose] affects lipid catabolic process] which results in increased abundance of Malondialdehyde], in Pituitary Gland (PMID 34656705)
- Acetates inhibits the reaction [[[Streptozocin co-treated with Fructose] affects lipid catabolic process] which results in increased abundance of Malondialdehyde], in Ovary (PMID 34656705)
- Acetates inhibits the reaction [[[Streptozocin co-treated with Fructose] affects triglyceride metabolic process] which results in increased abundance of Triglycerides], in Plasma (PMID 34656705)
- Acetates inhibits the reaction [[[Streptozocin co-treated with Fructose] affects triglyceride metabolic process] which results in increased abundance of Triglycerides], in Hypothalamus (PMID 34656705)
- Acetates inhibits the reaction [[[Streptozocin co-treated with Fructose] affects triglyceride metabolic process] which results in increased abundance of Triglycerides], in Pituitary Gland (PMID 34656705)
- Acetates inhibits the reaction [[[Streptozocin co-treated with Fructose] affects triglyceride metabolic process] which results in increased abundance of Triglycerides], in Ovary (PMID 34656705)
